Pathway: osmoregulated periplasmic glucan (OPG) biosynthesis
Organism: Shewanella sp. (strain W3-18-1)

Class: Glycan metabolism

Member: Glucans biosynthesis protein G, gene opgG (Sputw3181_1931), UniProt A1RJC1
  Location: Periplasm
  Function: Involved in the biosynthesis of osmoregulated periplasmic glucans (OPGs).
  Evidence for the pathway: by sequence model
Member: Glucans biosynthesis glucosyltransferase H, gene opgH (Sputw3181_1932), UniProt A1RJC2, EC 2.4.1.-
  Location: Cell inner membrane; Multi-pass membrane protein
  Function: Involved in the biosynthesis of osmoregulated periplasmic glucans (OPGs).
  Evidence for the pathway: by sequence model
